Organism: Synechocystis sp. (strain ATCC 27184 / PCC 6803 / Kazusa)

Sub-pathway: 1,4-dihydroxy-2-naphthoate from chorismate
Step 2 of 7: 2-succinyl-5-enolpyruvyl-6-hydroxy-3-cyclohexene-1-carboxylate synthase, gene menD (sll0603), UniProt Q55725, EC 2.2.1.9
  isochorismate + 2-oxoglutarate + H(+) = 5-enolpyruvoyl-6-hydroxy-2-succinyl-cyclohex-3-ene-1-carboxylate + CO2 [RHEA:25593]
  Cofactors: Mg(2+), Mn(2+), thiamine diphosphate
  Evidence for the pathway: by sequence model
Step 4 of 7: o-succinylbenzoate synthase, gene menC (sll0409), UniProt Q55117, EC 4.2.1.113
  (1R,6R)-6-hydroxy-2-succinyl-cyclohexa-2,4-diene-1-carboxylate = 2-succinylbenzoate + H2O [RHEA:10196]
  Cofactors: a divalent metal cation
  Function: Converts 2-succinyl-6-hydroxy-2,4-cyclohexadiene-1-carboxylate (SHCHC) to 2-succinylbenzoate (OSB).
  Evidence for the pathway: by sequence model
Step 7 of 7: 1,4-dihydroxy-2-naphthoyl-CoA hydrolase, gene slr0204, UniProt Q55777, EC 3.1.2.28
  1,4-dihydroxy-2-naphthoyl-CoA + H2O = 1,4-dihydroxy-2-naphthoate + CoA + H(+) [RHEA:26309] PMID:19321747
  Evidence for the pathway: by sequence model

Pathway: 1,4-dihydroxy-2-naphthoate biosynthesis (quinol/quinone metabolism) in Synechocystis sp. (strain ATCC 27184 / PCC 6803 / Kazusa).
